A compound

Properties
  Formula: C18H22N6O7S
  Exact mass: 466.1271
  Mol weight: 466.4683

Name of this compound: S-(4-Azidophenacyl)glutathione
KEGG compound C11315
Also called: S-(p-Azidophenacyl)glutathione

Cross-references
  CAS: 73322-71-1
  PubChem: 13490
  ChEBI: 8932
  NIKKAJI: J741.356D
